Targeting SOS1 overcomes imatinib resistance with BCR-ABL independence through uptake transporter SLC22A4 in CML
Targeting SOS1 overcomes imatinib resistance with BCR-ABL independence through uptake transporter SLC22A4 in CML. Yanjun Liu, et al. Mol Ther Oncolytics. 2021 Dec 17;23:560-570. PMC8654699, F6

A summary diagram outlining the regulatory network of SOS1 in CMLTargeting the inhibition SOS1 using siRNA arrested the cell cycle by depressing the PI3K-AKT signal pathway and increased drug sensitivity or overcame drug-resistance by promoting the expression of SLC22A4. BAY-293 is an inhibitor of SOS1, which blocks Ras activation and improves imatinib response through the expression of SLC22A4.

Possible Homo sapiens genes, matched automatically to the figure's text: RAF1, SOS1, SLC22A4
Possible Mus musculus genes, matched automatically to the figure's text: ras, Raf1, Sos1, Slc22a4
